Automatic matches of the figure's words to Homo sapiens gene names (unchecked): CD28, PTEN, PDK1, CIT, TSC2, TSC1, SIRT1, FOXO1, FOXO3, MYC, HIF1A, FOXP3, CTLA4

Caption: External signals including antigen, costimulation, nutrients, cytokines and metabolic cues converge upon PI3K signaling pathway that results in the phosphorylation and activation of Akt (threonine 308) leading to further downstream activation of two distinct mTOR containing signaling complexes namely mTORC1 and mTORC2. In activated T effector cells, mTORC1 activation leads to increase in protein translation and activation of transcription factors (TFs) such as c-myc and HIF1α that in turn initiate the glycolytic and glutamine metabolic pathways. Concomitantly, mTORC2 phosphorylates Akt (serine 473), an event that phosphorylates FOXO family of TFs excluding them from nucleus and preventing the induction of Treg genetic program. In Tregs, however, reduced PI3K/AKT/mTOR signaling results in nuclear localization of FOXOs and initiation of Treg genetic program as well as promotion of FAO through LKB1/AMPK signaling axis that inhibits mTOR via TSC1/2 complexes. Furthermore sirtuins (Sirt), a family of NAD+ (nicotinamide adenine dinucleotide [oxidized]) dependent deacetylases that sense changes in NAD+ [oxidized]) /NADH [reduced] redox ratio in cells, deacetylate Foxp3 and target it to proteosomal degradation. The mechanistic actions of various inhibitors are shown in black boxes. (Abbreviations: S6K: Ribosomal protein S6 kinase; 4EBP1: Eukaryotic translation initiation factor 4E binding protein 1; Klf-2: Kruppel like factor-2; Cit: Citrate; αKG: α ketoglutarate; OAA: Oxaloacetate; TCR: T cell receptor; TLR: Toll-like receptor)
Paper: T Cell Energy Metabolism as a Controller of Cell Fate in Transplantation. Bhavana Priyadharshini, et al. Curr Opin Organ Transplant. ;20(1):21-28. PMC4387772, F1
Pathway figure: T Cell Energy Metabolism as a Controller of Cell Fate in Transplantation
